Reactions and enzymes of one metabolic pathway
-  (EC 1.1.1): D-guloside + NAD+ = 3-dehydro-D-guloside + NADH + H+
   note: natural substrates
   ids: MetaCyc RXN-20680
-  (EC 1.1.1): D-glucoside + NAD+ = 3-dehydro-D-glucoside + NADH + H+
   note: natural substrates
   ids: MetaCyc RXN-20682
- no enzyme assigned: 3-dehydro-D-guloside = 3-dehydro-D-glucoside
   note: natural substrates
   ids: MetaCyc RXN-20681
Gene names in square brackets are Swiss-Prot proteins with that EC number.

Pathway: D-gulosides conversion to D-glucosides (MetaCyc pathway; reactions matched in BKMS-react)